TGFB1 signaling cascade leading to EMT
Epithelial mesenchymal transition (EMT): a universal process in lung diseases with implications for cystic fibrosis pathophysiology. Nathan Rout-Pitt, et al. Respir Res. 2018;19:136. PMC6052671, F1

A schematic diagram of the TGF-β1 signaling cascade leading to EMT (blue arrows indicating active signal pathway, red lines indicating inhibition)

Possible Homo sapiens genes, matched automatically to the figure's text: CFTR, MIR1343, SMAD2, SMAD3, MIR145, SMAD4, CDH1, CDH2
Possible Mus musculus genes, matched automatically to the figure's text: Cftr, Smad2, Smad3, Smad4, Cdh1, Cdh2
